Organism: Escherichia coli K-12 MG1655
EC: 3.2.2.21
General function: DNA repair
Specific function: Hydrolysis of the deoxyribose N-glycosidic bond to excise 3-methyladenine, 3-methylguanine, 7-methylguanine, O2-methylthymine, and O2-methylcytosine from the damaged DNA polymer formed by alkylation lesions.

## Gene Ontology
Function: alkylbase DNA N-glycosylase activity; base-excision repair; cellular response to DNA damage stimulus; cytoplasm; DNA dealkylation involved in DNA repair; DNA repair; DNA-3-methyladenine glycosylase activity; DNA-3-methylguanine glycosylase activity; DNA-7-methyladenine glycosylase activity; DNA-7-methylguanine glycosylase activity

Protein: DNA-3-methyladenine glycosylase 2 (alkA, b2068, UniProt P04395)